C1QB: pathway-derived functional interactions
Reactome functional interaction network. Organism: Homo sapiens.

- C1QB acts on [catalysis] C2, C4A, C4B.
- C1QB acts on and is acted on by [activation, catalysis, same complex, same reaction, shared input] C1S.
- C1QB acts on and is acted on by [activation, catalysis, same complex, shared input] C1R, IGHG1, IGHG2, IGHG3, IGHG4, IGHV, IGHV1-2, IGHV1-46, IGHV1-69, IGHV2-5, IGHV2-70, IGHV3-11, IGHV3-13, IGHV3-23, IGHV3-30, IGHV3-33, IGHV3-48, IGHV3-53, IGHV3-7, IGHV3-9, IGHV4-34, IGHV4-39, IGHV4-59, IGHV7-81, IGKC, IGKV1-12, IGKV1-16, IGKV1-17, IGKV1-33, IGKV1-39, IGKV1-5, IGKV1D-12, IGKV1D-16, IGKV2-29, IGKV2-30, IGKV2D-28, IGKV2D-30, IGKV2D-40, IGKV3-11, IGKV3-15, IGKV3-20, IGKV3D-20, IGKV4-1, IGKV5-2, IGLC1, IGLC2, IGLC3, IGLC6, IGLC7, IGLV, IGLV1-40, IGLV1-44, IGLV1-47, IGLV1-51, IGLV2-11, IGLV2-14, IGLV2-23, IGLV2-8, IGLV3-1, IGLV3-19, IGLV3-21, IGLV3-25, IGLV3-27, IGLV6-57, IGLV7-43, V1-11, V1-13, V1-16, V1-20, V1-3, V1-5, V1-7, V1-9, V2-11, V2-15, V2-17, V2-19, V2-8, V3-2, V3-3, V3-4, V4-1, V4-2, V4-6, V5-1, V5-4, V5-6.
- C1QB acts on and is acted on by [catalysis, same complex, shared input] C1QA, C1QC.
- C1QB is functionally linked, without direction, to [same complex, same reaction] CRP.
- C1QB is functionally linked, without direction, to [same complex, shared input] SERPING1.